T-box(Met) - Bacillales
Bacillales, RegPrecise 3

Biological process: Amino acid metabolism
Effector: Met-tRNA
Regulator family: RF00230
Regulator type: RNA regulatory element
Genomes: Bacillus clausii KSM-K16 (1 genes); Bacillus cereus ATCC 14579 (1 genes); Bacillus halodurans C-125 (1 genes); Bacillus pumilus SAFR-032 (4 genes); Paenibacillus sp. JDR-2 (2 genes)

Regulated gene orthologs, most conserved first:
- metS (Methionyl-tRNA synthetase (EC 6.1.1.10)): 4 of 5 genomes (ABC0061, BC5031, BH0053, Pjdr2_2273)
- mtsA (Substrate-specific component MtsA of methionine-regulated ECF transporter): 1 of 5 genomes (BPUM_3679)
- mtsB (Duplicated ATPase component MtsB of energizing module of methionine-regulated ECF transporter): 1 of 5 genomes (BPUM_3678)
- mtsC (Transmembrane component MtsC of energizing module of methionine-regulated ECF transporter): 1 of 5 genomes (BPUM_3677)
